KAT7 (MYST histone acetyltransferase 2)
Signalling relations curated in SPIKE. Organism: Homo sapiens.

Member of: ING4-MYST2 (complex); ING5-MYST2 (complex)
Upstream: ATR regulates (effect not stated) KAT7 by phosphorylation. Stokes et al (Comb Lab) [Stokes 2007, PMID 18077418]
Upstream: ATM regulates (effect not stated) KAT7 by phosphorylation [Matsuoka 2007, PMID 17525332]
Downstream: KAT7 activates (+) H4 by acetylation, acting on H4C15 [Allis 2007, PMID 18022353]
Downstream: KAT7 activates (+) H3 by acetylation, acting on H3C7 [Allis 2007, PMID 18022353]
Downstream: KAT7 activates (+) MCM2-7, acting on MCM2 [Iizuka 2006, PMID 16428461]
Interacts with: KCTD13 (IP) [PMID 16189514]; KATNBL1 (Y2H) [PMID 16169070, 17145710]; RPS10 (IP) [PMID 16169070]; RGL2 (IP) [PMID 16169070]; CALCOCO2 (Y2H) [PMID 16189514, 17145710]; SNAPIN (IP) [PMID 16169070]; WDR33 (IP) [PMID 16169070]; RIF1 (Y2H) [PMID 15383276]; NINL (Y2H) [PMID 16189514]; AR (IP) [PMID 10930412, 16713569]; LRIF1 (Y2H) [PMID 15383276]; SAT1 (IP) [PMID 16169070]; CHL1 (Y2H) [PMID 16169070]; HOOK2 (IP) [PMID 16189514]; PACSIN1 (IP) [PMID 16169070]; DDX11 (IP) [PMID 16169070]; CBX8 (IP) [PMID 16169070]; CEP70 (Y2H) [PMID 16189514, 17145710]; CEP126 (Y2H) [PMID 17145710]; RERE (Y2H) [PMID 16169070]; ZBTB8A (IP) [PMID 16189514]; ORC1 (IP) [PMID 16189514]; BARD1 (IP) [PMID 15383276, 16713569]; CDK11B [PMID 15963510]; ATN1 (IP) [PMID 16169070, 16713569]
Interacts with: DVL3 (IP) [PMID 16189514]; MCM2 (IP) [PMID 16713569]; POLB (IP) [PMID 16169070]; SEPTIN5 (IP) [PMID 16169070]; ZNF165 (IP) [PMID 16189514]; PPID (IP) [PMID 16169070]; VIM (IP) [PMID 15383276, 16713569]